Organism: Homo sapiens
Source: UniProt tissue, tissue

Members (4):
ATP6V1B1, ATP6V1B2, ATP6V1E1, ATP6V1G1

Category: Early distal nephron